EC 3.4.21.7: plasmin (BRENDA) (part 2 of 6)
Reaction: Preferential cleavage: Lys-/- > Arg-/-; higher selectivity than trypsin. Converts fibrin into soluble products

Okada, Y.; Matsumoto, Y.; Tsuda, Y.; Tada, M.; Wanaka, K.; Hijikata-Okunomiya, A.; Okamoto, S. Development of plasmin-selective inhibitors and studies of their structure-activity relationship (2000), Chem. Pharm. Bull., 48, 184-193.
Organisms: Homo sapiens
IC50: 0.0061 mM for 4-({2-(6-amino-hexanoylamino)-3-[4-(2-bromo-benzyloxycarbonyloxy)-phenyl]-propionylamino}-methyl)-cyclohexanecarboxylic acid methyl ester (IC50 in reaction with D-Val-Leu-Lys-4-nitroanilide is 0.0009 mM, IC50 in reaction with fibrin is 0.0061 mM); 0.019 mM for carbonic acid 4-[2-(6-amino-hexanoylamino)-2-(1,1-dimethyl-propylcarbamoyl)-ethyl]-phenyl ester 2-bromo-benzyl ester (IC50 in reaction with D-Val-Leu-Lys-4-nitroanilide is 0.085 mM, IC50 in reaction with fibrin is 0.019 mM); 0.63 mM for (4-[2-[(4-aminomethyl-cyclohexanecarbonyl)-amino]-3-phenyl-propionylamino]-phenyl)-acetic acid (IC50 in reaction with D-Val-Leu-Lys-4-nitroanilide is 0.63 mM)
Names used: PL

Lauer, G.; Sollberg, S.; Cole, M.; Krieg, T.; Eming, S.A. Generation of a novel proteolysis resistant vascular endothelial growth factor165 variant by a site-directed mutation at the plasmin sensitive cleavage site (2002), FEBS Lett., 531, 309-313.
Organisms: Homo sapiens
Natural substrates and products: vascular endothelial growth factor + H2O -> ? (in non-healing wounds plasmin cleaves and inactivates vascular endothelial growth factor VEGF165)
Substrates and products: vascular endothelial growth factor + H2O -> ? (cleavage site: Arg110-/-Ala111. The mutant vascular endothelial growth factors R110A, R110Q and A111P are resistant to cleavage)

Zhang, W.Y.; Ishii, I.; Kruth, H.S. Plasmin-mediated macrophage reversal of low density lipoprotein aggregation (2000), J. Biol. Chem., 275, 33176-33183.
Organisms: Homo sapiens
Substrates and products: D-Val-Leu-Lys-4-nitroanilide + H2O -> D-Val-Leu-Lys + 4-nitroaniline
Inhibitors (-): RG1192 (dextran containing carboxymethylsulfate as well as benzylamide groups. Lysine-binding site domain of plasmin is the RG1192 binding site. In addition RG1192 blocks the generation of plasmin from Glu-plasminogen and inhibits the plasmin-mediated proteolysis of fibronectin and laminin); RG1503
Ki: 0.000028 mM for RG1192 (pH 7.4, 37°C); 0.00011 mM for RG1503 (pH 7.4, 37°C)

Jiang, Q.; Taupenot, L.; Mahata, S.K.; Mahata, M.; O'Connor, D.T.; Miles, L.A.; Parmer, R.J. Proteolytic cleavage of chromogranin A (CgA) by plasmin. Selective liberation of a specific bioactive CgA fragment that regulates catecholamine release (2001), J. Biol. Chem., 276, 25022-25029.
Organisms: Homo sapiens
Natural substrates and products: chromogranin A + H2O -> hCgA-(360-373) + ? (the product hCgA-(360-373) is a bioactive fragment that inhibits nicotinic-mediated catecholamine release. The plasminogen/plasmin system through its interaction with chromogranin A may play a major role in catecholaminergic function)
Substrates and products: chromogranin A + H2O -> hCgA-(360-373) + ?
Source tissue: blood

Vakili, J.; Standker, L.; Detheux, M.; Vassart, G.; Forssmann, W.G.; Parmentier, M. Urokinase plasminogen activator and plasmin efficiently convert hemofiltrate CC chemokine 1 into its active [9-74] processed variant (2001), J. Immunol., 167, 3406-3413.
Organisms: Homo sapiens
Natural substrates and products: hemofiltrate CC chemokine 1 + H2O -> [9-74] processed variant of hemofiltrate CC chemokine 1 + ? (urokinase plasminogen activator and plasmin efficiently convert hemofiltrate CC chemokine 1 into its active [9-74] processed variant)
Substrates and products: hemofiltrate CC chemokine 1 + H2O -> [9-74] processed variant of hemofiltrate CC chemokine 1 + ? (product: further degradation of the active product); tosyl-Gly-Pro-Lys-4-nitroanilide + H2O -> tosyl-Gly-Pro-Lys + 4-nitroaniline
KM: 0.00076 mM for hemofiltrate CC chemokine 1
kcat: 6 s-1 for hemofiltrate CC chemokine 1

Tucker, H.M.; Kihiko, M.; Caldwell, J.N.; Wright, S.; Kawarabayashi, T.; Price, D.; Walker, D.; Scheff, S.; McGillis, J.P.; Rydel, R.E.; Estus, S. The plasmin system is induced by and degrades amyloid-beta aggregates (2000), J. Neurosci., 20, 3937-3946.
Organisms: Homo sapiens
Natural substrates and products: amyloid-beta + H2O -> ? (the plasmin pathway is induced by aggregated amyloid-beta, which can lead to amyloid-beta degradation and inhibition of amyloid-beta actions)
Substrates and products: amyloid-beta + H2O -> ? (plasmin cleaves at multiple sites)

Abato, P.; Yuen, C.M.; Cubanski, J.Y.; Seto, C.T. Inhibitors of plasmin that extend into both the S and S' binding sites: cooperative interactions between S1 and S2 (2002), J. Org. Chem., 67, 1184-1191.
Organisms: Homo sapiens
Substrates and products: D-Val-Leu-Lys-4-nitroanilide + H2O -> D-Val-Leu-Lys + 4-nitroaniline
Inhibitors (-): 2-(3-[3-[(6-amino-hexyl)-(2-benzyloxycarbonylamino-3-phenyl-propionyl)-amino]-2-oxo-cyclohexyl]-propionylamino)-3-(1H-indol-3-yl)-propionic acid methyl ester (IC50: 0.024 mM); 2-[3-(3-[(6-amino-hexyl)-[2-benzyloxycarbonylamino-3-(1H-indol-3-yl)-propionyl]-amino]-2-oxo-cyclohexyl)-propionylamino]-3-(1H-indol-3-yl)-propionic acid methyl ester (IC50: 0.02 mM)
IC50: 0.02 mM for 2-[3-(3-[(6-amino-hexyl)-[2-benzyloxycarbonylamino-3-(1H-indol-3-yl)-propionyl]-amino]-2-oxo-cyclohexyl)-propionylamino]-3-(1H-indol-3-yl)-propionic acid methyl ester (IC50: 0.02 mM); 0.024 mM for 2-(3-[3-[(6-amino-hexyl)-(2-benzyloxycarbonylamino-3-phenyl-propionyl)-amino]-2-oxo-cyclohexyl]-propionylamino)-3-(1H-indol-3-yl)-propionic acid methyl ester (IC50: 0.024 mM)

Exley, C.; Korchazhkina, O.V. Plasmin cleaves Abeta42 in vitro and prevents its aggregation into beta-pleated sheet structures (2001), Neuroreport, 12, 2967-2970.
Organisms: Homo sapiens
Substrates and products: amyloid beta peptide Abeta42 + H2O -> ? (cleavage prevents the aggregation of Abeta42 and its cleavage products into beta-pleated sheet structure)

Midura-Nowaczek, K.; Roszkowska-Jakimiec, W.; Lepietuszko, I.; Bruzgo, I. Synthesis of benzylamides of dipeptides as potential inhibitors of plasmin (2003), Pharmazie, 58, 687-689.
Organisms: Homo sapiens
Substrates and products: Fibrin + H2O -> ?; S-2251 + H2O -> ?
Inhibitors (-): D-Leu-Lys-benzylamide (weak inhibitor of amidolytic activity); D-Phe-Lys-benzylamide (inhibition of fibrinolytic activity, no inhibition of amidolytic activity); Leu-Lys-benzylamide (inhibition of fibrinolytic activity, no inhibition of amidolytic activity); Phe-Lys-benzylamide (inhibition of fibrinolytic activity, no inhibition of amidolytic activity)

Hseu, Y.C.; Chang, W.C.; Yang, H.L. Inhibition of human plasmin activity using humic acids with arsenic (2001), Sci. Total Environ., 273, 93-99.
Organisms: Homo sapiens
Inhibitors (-): arsenic acid (organometallic complexes composed of humic acid and arsenic acid show enhanced inhibition of plasmin activity as compared with either arsenic or humic acid alone); humic acid (0.02-0.48 mg/ml, up to 95% inhibition, natural and synthetic. Organometallic complexes composed of humic acid and arsenic acid show enhanced inhibition of plasmin activity as compared with either arsenic or humic acid alone)

Yuasa, H.; Tanaka, H.; Hayashi, T.; Wakita, T.; Nakamura, H.; Nishioka, J.; Kawarada, Y.; Suzuki, K. Bovine protein C inhibitor has a unique reactive site and can transiently inhibit plasmin (2000), Thromb. Haemost., 83, 262-267.
Organisms: Bos taurus, Homo sapiens
Substrates and products: Boc-Val-Leu-Lys-4-methylcoumaryl-7-amide + H2O -> Boc-Val-Leu-Lys + 7-amino-4-methylcoumarin [Homo sapiens, Bos taurus]
Inhibitors (-): no inhibition by protein C inhibitor from Bos taurus [Homo sapiens]; Protein C inhibitor (from Bos taurus) [Bos taurus]
Ki: 0.00015 mM for Protein C inhibitor (37°C) [Bos taurus]

Vörös, G.; Kolev, K.; Csomor, K.; Machovich, R. Inhibition of plasmin activity by sulfated polyvinylalcohol-acrylate copolymers (2000), Thromb. Res., 100, 353-361.
Organisms: Homo sapiens
Substrates and products: D-Nle-hexa-hydrotyrosyl-Lys-4-nitroanilide + H2O -> D-Nle-hexa-hydrotyrosyl-Lys + 4-nitroaniline
Inhibitors (-): sulfated polyvinylalcohol-acrylate copolymers (both the amidolytic and fibrinolytic activities are inhibited)

Quagraine, M.O.; Tan, F.; Tamei, H.; Erdoes, E.G.; Skidgel, R.A. Plasmin alters the activity and quaternary structure of human plasma carboxypeptidase N (2005), Biochem. J., 388, 81-91.
Organisms: Homo sapiens
Substrates and products: carboxypeptidase N + H2O -> ? (plasmin cleaves the 83 kDa subunit of carboxypeptidase N between Arg457 and Ser458 and after prolonged incubation between Arg218 and Arg219. The small 55 kDa is cleaved to a 48 kDa product. The cleavage enhances the activity of carboxypeptidase N to 150% of the uncleaved enzyme)
Names used: plasmin

Huet, E.; Cauchard, J.H.; Berton, A.; Robinet, A.; Decarme, M.; Hornebeck, W.; Bellon, G. Inhibition of plasmin-mediated prostromelysin-1 activation by interaction of long chain unsaturated fatty acids with kringle 5 (2004), Biochem. Pharmacol., 67, 643-654.
Organisms: Homo sapiens
Substrates and products: pro-matrix metalloproteinase-3 + H2O -> matrix metalloproteinase-3 + ?
Inhibitors (-): Aprotinin (complete inhibition of pro-matrix metalloproteinase-3 activation at 0.05 mM); cis-parinaric acid (more than 60% inhibition of pro-matrix metalloproteinase-3 activation at 0.05 mM); elaidic acid (60% inhibition of pro-matrix metalloproteinase-3 activation at 0.05 mM); oleic acid (59% inhibition of pro-matrix metalloproteinase-3 activation at 0.05 mM); trans-parinaric acid (60% inhibition of pro-matrix metalloproteinase-3 activation at 0.05 mM)
Names used: plasmin

Crawley, J.T.; Lam, J.K.; Rance, J.B.; Mollica, L.R.; ODonnell, J.S.; Lane, D.A. Proteolytic inactivation of ADAMTS13 by thrombin and plasmin (2005), Blood, 105, 1085-1093.
Organisms: Homo sapiens
Substrates and products: ADAMTS13 + H2O -> (not stated)
Names used: plasmin

Diaz, V.M.; Hurtado, M.; Kort, E.J.; Resnati, M.; Blasi, F.; Thomson, T.; Paciucci, R. Requirement of the enzymatic and signaling activities of plasmin for phorbol-ester-induced scattering of colon cancer cells (2006), Exp. Cell Res., 312, 2203-2213.
Organisms: Homo sapiens
Source tissue: HT-29 cell (plasmin induces scattering of HT-29-M6 cells in the presence of 12-myristate 13-acetate)
Names used: plasmin

Bergmann, S.; Rohde, M.; Chhatwal, G.S.; Hammerschmidt, S. Characterization of plasmin(ogen) binding to Streptococcus pneumoniae (2004), Indian J. Med. Res., 119 Suppl, 29-32.
Organisms: Homo sapiens
Protein: human plasmin binds to the extracellular alpha-enolase Eno of Streptococcus pneumoniae
Names used: plasmin

Crudden, A.; Oliveira, J.C.; Kelly, A.L. Kinetic studies of the thermal inactivation of plasmin in acid or sweet whey (2005), Int. Dairy J., 15, 1245-1253.
Organisms: Bos taurus
Thermal stability: 90 °C (stable for 108 min in acid whey and 0.02 min in sweet whey)
Names used: plasmin

Huppertz, T.; Uniacke, T.; Kelly, A.L.; Fox, P.F. Inhibition of the proteolytic activity of indigenous plasmin or exogenous chymosin and pepsin in bovine milk by blood serum (2006), Int. dairy J., 16, 691-696.
Organisms: Bos taurus
Substrates and products: alphas1-casein + H2O -> ?; beta-casein + H2O -> ?; N-Suc-L-Ala-L-Phe-L-Lys-7-amido-4-methylcoumarin + H2O -> ?
Activators (+): Blood serum (2.0% equine serum increases plasmin activity by ca.50% when assayed with N-Suc-L-Ala-L-Phe-L-Lys-7-amido-4-methyl-coumarin in milk)
Inhibitors (-): Blood serum (bovine or ovine blood serum do not affect hydrolysis of caseins in milk by plasmin. Equine and particularly porcine serum strongly inhibit casein hydrolysis. Heated serum (70°C for 5 min) from any of the species does not influence plasmin-induced hydrolysis of caseins. Bovine or ovine serum (2%) have no effect on plasmin activity when assayed on N-Suc-L-Ala-L-Phe-L-Lys-7-amido-4-methyl-coumarin in milk. 2.0% porcine serum reduces plasmin activity on this peptide by ca. 40%)
Source tissue: milk

Schneider, M.; Brufatto, N.; Neill, E.; Nesheim, M. Activated thrombin-activatable fibrinolysis inhibitor reduces the ability of high molecular weight fibrin degradation products to protect plasmin from antiplasmin (2004), J. Biol. Chem., 279, 13340-13345.
Organisms: Homo sapiens
Substrates and products: Fibrin + H2O -> ?
Inhibitors (-): antiplasmin (the inhibition of plasmin by antiplasmin can be reduced by high molecular weight fibrin degradation products with carboxy-terminal lysine residues)
Source tissue: blood plasma
Names used: plasmin

Crudden, A.; Oliveira, J.C.; Kelly, A.L. Kinetics of changes in plasmin activity and proteolysis on heating milk (2005), J. Dairy Res., 72, 493-504.
Organisms: Bos taurus
Substrates and products: beta-casein + H2O -> ?
Thermal stability: 65 °C (denaturation above 65°C, thermal stability of plasmin in milk is very much dependent upon its interaction with beta-lactoglobulin)
Names used: plasmin

Borda, D.; Indrawati, D.; Smout, C.; Van Loey, A.; Hendrickx, M. High pressure thermal inactivation kinetics of a plasmin system (2004), J. Dairy Sci., 87, 2351-2358.
Organisms: Bos taurus
Substrates and products: N-succinyl-L-alanyl-L-phenylalanyl-L-lysyl-7-amido-4-methylcoumarin + H2O -> N-succinyl-L-alanyl-L-phenylalanyl-L-lysine + 7-amino-4-methylcoumarin
Source tissue: milk
Names used: plasmin

Frohbieter, K.A.; Ismail, B.; Nielsen, S.S.; Hayes, K.D. Effects of Pseudomonas fluorescens M3/6 bacterial protease on plasmin system and plasminogen activation (2005), J. Dairy Sci., 88, 3392-3401.
Organisms: Bos taurus
Substrates and products: casein + H2O -> ?
Source tissue: milk
Post-translational modification: proteolytic modification (activation through cleavage by urokinase-type plasminogen activator is stimulated by the bacterial protease m3/6 from Pseudomonas fluorescens)
pH range: 4.8-6.6
Names used: plasmin

Drinane, M.C.; Sherman, J.A.; Hall, A.E.; Simons, M.; Mulligan-Kehoe, M.J. Plasminogen and plasmin activity in patients with coronary artery disease (2006), J. Thromb. Haemost., 4, 1288-1295.
Organisms: Homo sapiens
Substrates and products: tosyl-Gly-Pro-Lys-4-nitroanilide + H2O -> tosyl-Gly-Pro-Lys + 4-nitroaniline
Source tissue: blood plasma (plasma obtained from coronary artery disease patients contains 1.7fold more plasmin compared to controls)
Names used: plasmin

Nowak, P.; Kolodziejczyk, J.; Wachowicz, B. Peroxynitrite and fibrinolytic system: the effect of peroxynitrite on plasmin activity (2004), Mol. Cell. Biochem., 267, 141-146.
Organisms: Homo sapiens
Substrates and products: Fibrinogen + H2O -> ?; tosyl-Gly-Pro-Lys-4-nitroanilide + H2O -> tosyl-Gly-Pro-Lys + 4-nitroaniline
Inhibitors (-): peroxynitrite (50% inhibition at 280 microM and an enzyme concentration of 10 microM)
Purification: affinity chromatography
Names used: plasmin

Cosgrove, D. A complex, tissue-specific role for plasmin and its regulators in modulating fibrogenic activity (2007), Am. J. Physiol., 293, F10-F11.
Organisms: Mus musculus
Substrates and products: Fibrin + H2O -> ? (fibrin is broken down through the liberation of plasmin from plasminogen via cleavage by either tissue plasminogen activator and/or urokinase plasminogen activator); Fibronectin + H2O -> ?; Laminin + H2O -> ?; plasmin can activate collagenases
Inhibitors (-): alpha2-antiplasmin
Source tissue: tubular epithelial cell
Application: medicine (role in the course of tissue repair. Plasmin directly influences ERK-mediated signaling leading to epithelial to mesenchymal transition)

Li, Q.; Laumonnier, Y.; Syrovets, T.; Simmet, T. Plasmin triggers cytokine induction in human monocyte-derived macrophages (2007), Arterioscler. Thromb. Vasc. Biol., 27, 1383-1389.
Organisms: Homo sapiens
Substrates and products: annexin A2 + H2O -> ? (stimulation of macrophages with plasmin leads to cleavage of ca. 6% of annexin A2 yielding a proteolytic fragment of ca. 33 kDa); ERK1/2 -> ? (triggers activation); IkappaBalpha -> ? (plasmin induces phosphorylation of IkappaBalpha, targeting the inhibitor to proteosomal degradation, consequently allowing nuclear translocation of NF-kappaB); JAK1 -> ? (triggers tyrosine phosphorylation); plasmin does not induce phosphorylation of JAK2 or JAK3. Does not activate SAP/JNK. Does not trigger activation and nuclear translocation ofSTAT1, STAT5A, or STAT5B; p38 MAPK -> ? (triggers phosphorylation); p65 -> ? (triggeres nuclear translocation); STAT3 -> ? (phosphorylates on Tyr705 and Ser727. Triggeres activation and nuclear translocation of STAT3); TYK2 -> ? (triggers tyrosine phosphorylation)
Inhibitors (-): AG490 (JAK inhibitor, inhibits JAK1 but does not inhibit TYK2 phosphorylation by plasmin. Impairs plasmin-mediated phosphorylation of ERK1/2, Akt1, and the subsequent phosphorylation of IkappaBalpha, but not that of p38 MAPK. Inhibits plasmin-induced TNF-alpha release by 63% and IL-6 release by 76%); AKbetaBA (inhibits plasmin-induced TNF-alpha release by 70%. Inhibits plasmin-induced activation of NF-kappaB by 66%); inhibition of ERK1/2 by MEK inhibitor U0126 does not affect plasmin-mediated expression of TNF-alpha; SB203580 (inhibits plasmin-induced TNF-alpha release by 75% and IL-6 release by 79%)
Source tissue: macrophage (plasmin triggers expression and release of proinflammatory cytokines such as TNF-alpha and IL-6 in human monocyte-derived macrophages with a somewhat lower potency than the standard stimulus lipopolysaccharide. Plasmin-induced activation of JAK1, p38, ERK1/2, and NF-kappaB is indispensable for the cytokine expression)
Application: medicine (plasmin generated in atherosclerotic lesion can induce macrophage activation)

Fujiyoshi, T.; Hirano, K.; Hirano, M.; Nishimura, J.; Takahashi, S.; Kanaide, H. Plasmin Induces Endothelium-Dependent Nitric Oxide-Mediated Relaxation in the Porcine Coronary Artery (2007), Arterioscler. Thromb. Vasc. Biol., 27, 949-954.
Organisms: Homo sapiens, Sus scrofa
Inhibitors (-): 4-amidinophenyl methane-sulfonyl fluoride (abolishes plasmin-induced Ca2+ elevation by its pretreatment of plasmin) [Homo sapiens]; 4-amidinophenyl methane-sulfonyl fluoride (substantially abrogates the relaxing effect of plasmin. Abolishes plasmin-induced Ca2+ elevation by its pretreatment of plasmin) [Sus scrofa]; pretreatment with plasmin, thrombin and trypsin significantly but, only partly, attenuates subsequent relaxation induced by plasmin. Major part of the plasmin-induced relaxation is resistant to these pretreatments [Sus scrofa]; Nomega-nitro-L-arginine methyl ester (almost completely abolishes plasmin-induced relaxation) [Sus scrofa]; Tranexamic acid (substantially abrogates the relaxing effect of plasmin) [Sus scrofa]
Source tissue: HUVEC cell (plasmin induces a concentration-dependent transient elevation in the cytosolic Ca2+ concentrations) [Homo sapiens]; in PCAEC cells, plasmin induces an endothelium-dependent relaxation and a concentration-dependent transient elevation in the cytosolic Ca2+ concentrations. Plasmin concentration-dependently induces NO production [Sus scrofa]
Application: medicine (plasmin induces an endothelium-dependent NO-mediated vasorelaxation in the porcine coronary artery, whereas it inhibits the endothelium-dependent relaxation induced by thrombin) [Sus scrofa]

Ward, J.R.; Dower, S.K.; Whyte, M.K.; Buttle, D.J.; Sabroe, I. Potentiation of TLR4 signalling by plasmin activity (2006), Biochem. Biophys. Res. Commun., 341, 299-303.
Organisms: synthetic construct
Substrates and products: potentiates TLR2 and TLR4 signalling in RAW264.7 macrophages. Enhances endogenous production of TNFalpha and activation of an NF-kappaB reporter plasmid; Suc-Ala-Phe-Lys-7-amido-4-methylcoumarin + H2O -> ?
Inhibitors (-): D-Val-Phe-Lys-chloromethyl ketone (inhibits the ability of plasmin to potentiate lipopolysaccharide signalling. Significantly inhibits the generation of TNFalpha from untransfected RAW cells after plasmin pretreatment and stimulated with LPS); leupeptin (inhibits the ability of plasmin to potentiate lipopolysaccharide signalling)
Application: medicine (exerts proinflammatory functions. Direct activation of RAW264.7 cell monocytes by plasmin)

Doolittle, R.F.; Pandi, L. Binding of synthetic B knobs to fibrinogen changes the character of fibrin and inhibits its ability to activate tissue plasminogen activator and its destruction by plasmin (2006), Biochemistry, 45, 2657-2667.
Organisms: Homo sapiens
Substrates and products: D-Val-Leu-Lys-p-nitroanilide + H2O -> ?; Fibrin + H2O -> ?
Inhibitors (-): synthetic peptides GHRPam, GHRPLam, and GHRPYam mimicking the B knobs, render fibrin less vulnerable to attack by plasmin. None of the three synthetic peptides have a significant effect on the plasmin catalyzed hydrolysis of the chromogenic peptide D-Val-Leu-Lys-p-nitroanilide. Even in the absence of synthetic peptides there is a lag in plasmin generation accompanying fibrin formation; peptide GHRPYam (delays appearance of plasmin activity)

Schaefer, A.V.; Leslie, B.A.; Rischke, J.A.; Stafford, A.R.; Fredenburgh, J.C.; Weitz, J.I. Incorporation of fragment X into fibrin clots renders them more susceptible to lysis by plasmin (2006), Biochemistry, 45, 4257-4265.
Organisms: Homo sapiens
Substrates and products: Fibrin + H2O -> ?; fibrinogen + H2O -> fragment X (fragment X generated by limited plasmin digestion of fibrinogen); H-D-Val-Leu-Lys-p-nitroaniline dihydrochloride + H2O -> ?
Activators (+): fragment X (profibrinolytic effect with plasmin. Rates of plasmin formation increase with increasing fragment X concentrations. Plasmin degrades clots containing fragment X more rapidly than fibrin clots)
Inhibitors (-): alpha2-antiplasmin (inhibitory activity is neutralized by addition of the antibody against alpha2-antiplasmin); fibrinogen (competitive inhibitor of plasmin chromogenic activity); fragment X (competitive inhibitor of plasmin chromogenic activity); VFK-CMK
Ki: 0.0038 mM for fibrinogen; 0.0095 mM for fragment X
Source tissue: plasma
Application: medicine (plasmin can impair hemostasis by partially degrading fibrinogen to fragment X, a product that retains clottability but forms clots with reduced tensile strength that stimulate plasminogen activation by tissue-type plasminogen activator more than fibrin clots. Attenuation of thrombolytic therapy-induced fragment X formation may reduce the risk of bleeding)

Kawao, N.; Okada, K.; Kawata, S.; Okamoto, C.; Tsuritani, M.; Ueshima, S.; Matsuo, O. Plasmin decreases the BH3-only protein BimEL via the ERK1/2 signaling pathway in hepatocytes (2007), Biochim. Biophys. Acta, 1773, 718-727.
Organisms: Homo sapiens
Substrates and products: plasmin triggeres phosphorylation of ERK1/2 in a concentration-dependent manner, but not of Akt
Activators (+): Aprotinin (augments binding of hepatocytes from mice to immobilized plasmin)
Inhibitors (-): Aprotinin (inhibits plasmin-induced phosphorylation of ERK1/2); diisopropyl fluorophosphate (does not block binding of hepatocytes from mice to immobilized plasmin, but blocks active site of plasmin and its ability to phosphorylate ERK1/2); epsilon-aminocaproic acid (inhibits plasmin-induced phosphorylation of ERK1/2; lysine binding sites inhibitor, partially blocks binding of hepatocytes from mice to immobilized plasmin at 10 mM, but not at 0.01 mM); MG-132 (prevents facilitation of degradation of Bim(EL) by plasmin in hepatocytes from mice pretreated with cycloheximide); PD98059 (MEK inhibitor, completely abolishes plasmin-induced phosphorylation of ERK1/2 at 0.05 mM)
Application: medicine (the plasminogen/plasmin system decreases Bim(EL) expression and activation of caspase-3 via the ERK1/2 signaling pathway during liver regeneration, resulting in an enhancement of cell survival. Plasmin protects against starvation-induced apoptosis in primary hepatocytes of mice)

Nogami, K.; Nishiya, K.; Saenko, E.L.; Takeyama, M.; Tanaka, I.; Yoshioka, A.; Shima, M. Identification of a plasmin-interactive site within the A2 domain of the factor VIII heavy chain (2008), Biochim. Biophys. Acta, 1784, 753-763.
Organisms: Homo sapiens
Substrates and products: factor VIII + H2O -> ? (plasmin catalyzes activation or inactivation of factor VIII. The A2 domain of factor VIII, in particular residue Arg484, contributes to a unique plasmin-interactive site within the heavy chain that promotes plasmin docking during cofactor inactivation cleavage of the heavy chain)
Activators (+): Factor IXa (regulates plasmin-catalyzed factor VIIIa inactivation)
Inhibitors (-): 479-504 peptide of factor VIII (blocks A2 subunit binding to Ah-plasmin by ca. 50% in a dose-dependent manner); 484-509 peptide of factor VIII (blocks A2 subunit binding to Ah-plasmin by ca. 50% in a dose-dependent manner); 489-514 peptide of factor VIII (weakly inhibits binding of the A2 subunit and plasmin with ca. 80% residual binding at the highest concentration (0.8 mM) of peptide); 6-aminohexanoic acid (blocks the interactions between light chain and plasmin in a dose-dependent manner by more than 90%. Blocks A2 subunit and plasmin interaction weakly by ca. 30%. Inhibitory effect of 6-aminohexanoic acid on the interaction between the heavy chain or factor VIII and Ah-plasmin is similar to that for the A2 interaction); A2 subunit of factor VIII (plasmin-catalyzed activation of factor VIII is significantly inhibited by the addition of isolated A2 subunit of factor VIII in a dose-dependent manner); Ah-plasmin (immobilized Ah-plasmin inhibits the A2 binding to Ah-plasmin by ca. 80% in a dose-dependent manner); mAb413 (antibody of A2 subunit, that blocks plasmin-catalyzed factor VIII heavy chain cleavage at Arg336 and Arg372, but not at Arg740. This antibody does not affect plasmin-catalyzed cleavage of the light chain); pefabloc; R484A mutant of A2 (subunit of factor VIII, possessing ca. 250fold reduced affinity for plasmin, weakly inhibits factor VIIIa inactivation by ca. 20%)
Ki: 0.0057 mM for 479-504 peptide of factor VIII; 0.0068 mM for 6-aminohexanoic acid (blocked interaction between light chain and plasmin); 0.0103 mM for 484-509 peptide of factor VIII; 0.0113 mM for 6-aminohexanoic acid (blocked interaction between A2 subunit and plasmin); 0.0628 mM for 489-514 peptide of factor VIII
IC50: 0.000151 mM for Ah-plasmin
Variants: active-site modified plasmin (Ah-plasmin) lacking enzymatic activity. Factor VIII binds with higher affinity than the A2 subunit to Ah-plasmin. The intact heavy chain also binds with ca. 10fold higher affinity than the light chain. Binding affinity of the R484A mutant of A2 subunit of factor VIII to Ah-plasmin is ca. 250fold lower than that of wild-type A2. A2 mutants (K377A, K466A, and R471A) also exhibit reduced binding affinity (by 10-20fold) compared with wild-type A2

Xue, F.; Seto, C.T. Structure-activity studies of cyclic ketone inhibitors of the serine protease plasmin: design, synthesis, and biological activity (2006), Bioorg. Med. Chem., 14, 8467-8487.
Organisms: synthetic construct
Substrates and products: D-Val-Leu-Lys-p-nitroanilide + H2O -> D-Val-Leu-Lys + p-nitroaniline
Inhibitors (-): (10S,13S)-10-(1H-indol-3-ylmethyl)-8,11-dioxo-N-(4-oxotetrahydrofuran-3-yl)-2-oxa-9,12-diazabicyclo[13.2.2]nonadeca-1(17),15,18-triene-13-carboxamide; (12S,15S)-12-(1H-indol-3-ylmethyl)-10,13-dioxo-N-(4-oxotetrahydrofuran-3-yl)-2-oxa-11,14-diazabicyclo[15.2.2]henicosa-1(19),17,20-triene-15-carboxamide; (9S,12S)-9-(1H-indol-3-ylmethyl)-7,10-dioxo-N-(4-oxotetrahydrofuran-3-yl)-2-oxa-8,11-diazabicyclo[12.2.2]octadeca-1(16),14,17-triene-12-carboxamide; L-tryptophyl-N-(4-oxotetrahydrofuran-3-yl)-L-phenylalaninamide; peptide inhibitors that incorporate 3-oxotetrahydrofuran and 3-oxotetrahydrothiophene 1,1-dioxide groups have the highest activities. For cyclopentanone-based inhibitors, incorporation of electron-withdrawing groups such as O and SO2 into the ring improves their activities. Alkylamino substituents, with an optimal spacer length of 6 carbon atoms, can be added to the inhibitors to bind in the S1 subsite. Incorporating conformationally constrained peptide segments into the inhibitors do not improve their activities; N-[(benzyloxy)carbonyl]-L-tryptophyl-N-(1,1-dioxido-4-oxotetrahydrothiophen-3-yl)-L-phenylalaninamide; N-[(benzyloxy)carbonyl]-L-tryptophyl-N-(1-glycyl-4-oxopyrrolidin-3-yl)-L-phenylalaninamide; N-[(benzyloxy)carbonyl]-L-tryptophyl-N-(2-oxocyclohexyl)-L-phenylalaninamide; N-[(benzyloxy)carbonyl]-L-tryptophyl-N-(2-oxocyclopentyl)-L-phenylalaninamide; N-[(benzyloxy)carbonyl]-L-tryptophyl-N-(4-aminobenzyl)-N-(4-oxotetrahydrofuran-3-yl)-L-phenylalaninamide; N-[(benzyloxy)carbonyl]-L-tryptophyl-N-(4-aminobutyl)-N-(4-oxotetrahydrofuran-3-yl)-L-phenylalaninamide; N-[(benzyloxy)carbonyl]-L-tryptophyl-N-(4-oxotetrahydrofuran-3-yl)-L-phenylalaninamide; N-[(benzyloxy)carbonyl]-L-tryptophyl-N-(4-oxotetrahydrofuran-3-yl)-L-tryptophanamide; N-[(benzyloxy)carbonyl]-L-tryptophyl-N-(5-aminopentyl)-N-(4-oxotetrahydrofuran-3-yl)-L-phenylalaninamide; N-[(benzyloxy)carbonyl]-L-tryptophyl-N-(6-aminohexyl)-N-(1,1-dioxido-4-oxotetrahydrothiophen-3-yl)-L-phenylalaninamide; N-[(benzyloxy)carbonyl]-L-tryptophyl-N-(6-aminohexyl)-N-(4-oxotetrahydrofuran-3-yl)-L-phenylalaninamide; N-[(benzyloxy)carbonyl]-L-tryptophyl-N-(7-aminoheptyl)-N-(4-oxotetrahydrofuran-3-yl)-L-phenylalaninamide; N-[(benzyloxy)carbonyl]-L-tryptophyl-N-[(trans-4-aminocyclohexyl)methyl]-N-(4-oxotetrahydrofuran-3-yl)-L-phenylalaninamide
IC50: 0.0057 mM for N-[(benzyloxy)carbonyl]-L-tryptophyl-N-(6-aminohexyl)-N-(1,1-dioxido-4-oxotetrahydrothiophen-3-yl)-L-phenylalaninamide (one of the most effective inhibitors); 0.009 mM for N-[(benzyloxy)carbonyl]-L-tryptophyl-N-(6-aminohexyl)-N-(4-oxotetrahydrofuran-3-yl)-L-phenylalaninamide (one of the most effective inhibitors); 0.013 mM for N-[(benzyloxy)carbonyl]-L-tryptophyl-N-(1,1-dioxido-4-oxotetrahydrothiophen-3-yl)-L-phenylalaninamide; 0.019 mM for N-[(benzyloxy)carbonyl]-L-tryptophyl-N-(4-aminobenzyl)-N-(4-oxotetrahydrofuran-3-yl)-L-phenylalaninamide; 0.022 mM for N-[(benzyloxy)carbonyl]-L-tryptophyl-N-(4-oxotetrahydrofuran-3-yl)-L-phenylalaninamide; 0.025 mM for (12S,15S)-12-(1H-indol-3-ylmethyl)-10,13-dioxo-N-(4-oxotetrahydrofuran-3-yl)-2-oxa-11,14-diazabicyclo[15.2.2]henicosa-1(19),17,20-triene-15-carboxamide; 0.03 mM for N-[(benzyloxy)carbonyl]-L-tryptophyl-N-(4-oxotetrahydrofuran-3-yl)-L-tryptophanamide; 0.051 mM for N-[(benzyloxy)carbonyl]-L-tryptophyl-N-(7-aminoheptyl)-N-(4-oxotetrahydrofuran-3-yl)-L-phenylalaninamide; 0.054 mM for N-[(benzyloxy)carbonyl]-L-tryptophyl-N-[(trans-4-aminocyclohexyl)methyl]-N-(4-oxotetrahydrofuran-3-yl)-L-phenylalaninamide; 0.062 mM for (10S,13S)-10-(1H-indol-3-ylmethyl)-8,11-dioxo-N-(4-oxotetrahydrofuran-3-yl)-2-oxa-9,12-diazabicyclo[13.2.2]nonadeca-1(17),15,18-triene-13-carboxamide; 0.1 mM for N-[(benzyloxy)carbonyl]-L-tryptophyl-N-(5-aminopentyl)-N-(4-oxotetrahydrofuran-3-yl)-L-phenylalaninamide; 0.14 mM for N-[(benzyloxy)carbonyl]-L-tryptophyl-N-(4-aminobutyl)-N-(4-oxotetrahydrofuran-3-yl)-L-phenylalaninamide; 0.3 mM for (9S,12S)-9-(1H-indol-3-ylmethyl)-7,10-dioxo-N-(4-oxotetrahydrofuran-3-yl)-2-oxa-8,11-diazabicyclo[12.2.2]octadeca-1(16),14,17-triene-12-carboxamide; 0.35 mM for N-[(benzyloxy)carbonyl]-L-tryptophyl-N-(1-glycyl-4-oxopyrrolidin-3-yl)-L-phenylalaninamide; 0.375 mM for L-tryptophyl-N-(4-oxotetrahydrofuran-3-yl)-L-phenylalaninamide; 1 mM for N-[(benzyloxy)carbonyl]-L-tryptophyl-N-(2-oxocyclopentyl)-L-phenylalaninamide; 1 mM for N-[(benzyloxy)carbonyl]-L-tryptophyl-N-(2-oxocyclohexyl)-L-phenylalaninamide

Nielsen, V.G. Hydroxyethyl starch enhances fibrinolysis in human plasma by diminishing alpha2-antiplasmin-plasmin interactions (2007), Blood Coagul. Fibrinolysis, 18, 647-656.
Organisms: Homo sapiens
Inhibitors (-): hydroxyethyl starch 130 (plasma diluted with hydroxyethyl starch 130 has a significant more than 25% attenuation of plasmin-mediated decreases in the maximum rate of thrombus generation and total thrombus generation compared with 0.9% NaCl diluted and undiluted plasma. Enhances fibrinolysis by diminishing alpha2-antiplasmin-plasmin interactions); dilution of normal plasma with 0.9% NaCl does not significantly affect plasmin-mediated decreases in the maximum rate of thrombus and total thrombus generation compared with undiluted plasma
Source tissue: plasma